cardiac glial cell differentiation enabled by metrn Drer
GO-CAM causal activity model. Organism: Danio rerio.

Activities:
1. neural crest-derived cardiac glial cell differentiation, enabled by metrn [PMID 34793438]
   occurs in: heart [PMID 34793438]

Gene products: metrn